Evidence of Active Pro-Fibrotic Response in Blood of Patients with Cirrhosis
Evidence of Active Pro-Fibrotic Response in Blood of Patients with Cirrhosis. Gloria Sanchez-Antolín, et al. PLoS One. 2015;10(8):e0137128. PMC4552880, F1

Coloured nodes represent the portions of the pathways mostly involved in cirrhosis. The colour of the nodes is proportional to their fold change(FC) compared to healthy controls, with the scale ranging from -3.4 FC (blue) to 7.5 FC (red).

Automatic matches of the figure's words to Homo sapiens gene names (unchecked): AGRN, HSPG2, ITGB4, LAMB2, SV2A, LAMA1, LAMC3, GP1BB, GP1BA, COL11A1, COL24A1, LAMC2, TNR, ITGA2, LAMA3, TNN, CD44, CHAD, ITGB6, ITGAV, ITGA11, GP6, COL27A1, TNC, FN1, VTN, COL2A1, COMP, RELN, HMMR, THBS2, THBS4, THBS3, IBSP, CD47, CD36
Automatic matches of the figure's words to Mus musculus gene names (unchecked): Agrn, Hspg2, Itgb4, Lamb2, Sv2a, Lama1, Lamc3, Gp1bb, Gp1ba, Col11a1, Col24a1, gp, Lamc2, Tnr, Itga2, Lama3, Tnn, Cd44, Chad, Itgb6, Itgav, Itga11, Gp6, Col27a1, Tnc, Fn1, Vtn, Col2a1, Comp, Reln, Hmmr, Thbs2, Thbs4, Thbs3, Ibsp, Cd47, Cd36
